EC 2.7.7.101: DNA primase DnaG (BRENDA) (part 1 of 2)

Zuo, Z.; Rodgers, C.J.; Mikheikin, A.L.;, Trakselis, M.A. Characterization of a functional DnaG-type primase in archaea: implications for a dual-primase system (2010), J. Mol. Biol., 397, 664-676.
Organisms: Saccharolobus solfataricus
Protein: dnaG (P95980)
Natural substrates and products: NTP + n NTP -> N(pN)n + n diphosphate
Substrates and products: NTP + n NTP -> N(pN)n + n diphosphate (SsoDnaG is only able to utilize NTPs and not dNTPs (in contrast to the heterodimeric eukaryotic DNA primases from archaea are able to incorporate either NTP or dNTP substrates to synthesize RNA, DNA, or hybrid primer products). Slightly positive cooperativity for binding at least two SsoDnaG molecules to DNA. SsoDnaG shows greater than fourfold faster rate of DNA priming over that of eukaryotic-type primase under optimal in vitro conditions. Incorporation of NTPs leads to the formation of primer products that ranged from 2 to 15 nucleotides. Dimer, 4 mer, and 13 mer products are primarily produced)
Metals and ions: Mg2+ (either Mg2+ or Mn2+ stimulates primer formation over that without any metals or Zn2+. A combination of both Mg2+ and Mn2+ does not stimulate further primer synthesis over that of the single metal Mn2+); Mn2+ (either Mg2+ or Mn2+ stimulates primer formation over that without any metals or Zn2+. A combination of both Mg2+ and Mn2+ does not stimulate further primer synthesis over that of the single metal Mn2+)
KM: 0.085 mM for NTP (KM-value is determined by measuring the priming rate at different concentrations of NTPs, 70°C, pH 8.5, 1 mM Mn2+, in presence of M13 ssDNA as template, wild-type enzyme)
kcat: 0.00055 s-1 for NTP (KM-value is determined by measuring the priming rate at different concentrations of NTPs, 70°C, pH 8.5, in presence of M13 ssDNA as template, wild-type enzyme)
kcat/KM: 0.0000033 mM-1 s-1 for NTP (KM-value is determined by measuring the priming rate at different concentrations of NTPs, 70°C, pH 8.5, in presence of M13 ssDNA as template, mutant enzyme E175Q); 0.0063 mM-1 s-1 for NTP (KM-value is determined by measuring the priming rate at different concentrations of NTPs, 70°C, pH 8.5, 1 mM Mn2+, in presence of M13 ssDNA as template, wild-type enzyme)
Variants: E175Q (mutation drastically reduces priming activity, low level of DNA binding activity)
pH optimum: 8 (assay at)
Temperature optimum: 70 °C
Temperature range: 50-90 °C (50°C: about 45% of maximal activity, 90°C: about 35% of maximal activity)
Cloning: expression in Escherichia coli
Names used: DnaG primase; protein SSO0079; SsoDnaG

Hou, L.; Klug, G.; Evguenieva-Hackenberg, E. Archaeal DnaG contains a conserved N-terminal RNA-binding domain and enables tailing of rRNA by the exosome (2014), Nucleic Acids Res., 42, 12691-12706.
Organisms: Saccharolobus solfataricus
Protein: dnaG (P95980) (gene dnaG)
Metals and ions: Mg2+ (required)
Function: evolution (phylogenetic analysis of DnaG proteins in archaea, overview); comparison of bacterial and archaeal DnaG and composition of reconstituted Sulfolobus solfataricus exosomes, overview; physiological function (enzyme DnaG strongly binds native and in vitro transcribed rRNA and enables its polynucleotidylation by the exosome. The N-terminal domain of DnaG is a RNA-binding domain with poly(rA)-preference cooperating with the TOPRIM domain in binding of RNA. The C-terminal domain, but not the N-terminal domain, of DnaG is important for the interaction with the exosome. rRNA-derived transcripts with heteropolymeric tails are degraded faster by the exosome than their non-tailed variants)
Variants: E175Q (site-directed mutagenesis of the TOPRIM domain, DnaGE175Q has a poly(rA) preference like wild-type DnaG); K6A/Y7A (site-directed mutagenesis of the N-terminal domain); a fusion protein consisting of the full-length Csl4 and the N-terminal domain of enzyme DnaG catalyzes the degradation of A-rich RNA by the exosome. Construction of a His-tagged enzyme mutant lacking the N-terminal domain, analysis of interaction between the Csl4 exosome and His6-DnaG-DELTANT
Subunits: archaeal DnaG contains N- and C-terminal domains flanking a TOPRIM domain. The N-terminal domain is a RNA-binding domain with poly(rA)-preference cooperating with the TOPRIM domain in binding of RNA
pH optimum: 7.9 (assay at)
Temperature optimum: 37 °C (assay at)
Cloning: gene dnaG, sequence comparisons, recombinant expression of His6-tagged wild-type and mutant enzymes in Escherichia coli, coexpression with His6-tagged Rrp4, Csl4, Rrp41 and Rrp42, and Strep-tagged Csl4
Purification: recombinant His6-tagged wild-type and mutant enzymes from Escherichia coli, copurification of the His6-tagged wild-type enzyme with His6-tagged Rrp4, Csl4, Rrp41 and Rrp42, and Strep-tagged Csl4
Names used: DnaG

Hou, C.; Biswas, T.; Tsodikov, O.V. Structures of the catalytic domain of bacterial primase DnaG in complexes with DNA provide insight into key priming events (2018), Biochemistry, 57, 2084-2093 .
Organisms: Mycobacterium tuberculosis, Mycobacterium tuberculosis H37Rv
Function: physiological function (model of the RNA polymerase domain bound to the primed template. As the template strand exits the binding site on the primase on the 5'-side it enters the active site of the DNA polymerase in a proper polarity) [Mycobacterium tuberculosis]
Crystal structure: crystal structures of noncovalent DnaG-DNA complexes, of the RNA polymerase domain of DnaG and various DNA ligands. A key site for DnaG interaction with ds/ss DNA, located on the N-terminal subdomain of the RNAS polymerase domain [Mycobacterium tuberculosis]

Ayora, S.; Langer, U.; Alonso, J. Bacillus subtilis DnaG primase stabilises the bacteriophage SPP1 G40P helicase-ssDNA complex (1998), FEBS Lett., 439, 59-62 .
Organisms: Bacillus subtilis
Function: physiological function DnaG physically interacts with bacteriophage SPP1 hexameric helicase G40P (G40P6) in the absence of ATP. The presence of DnaG in the reaction mixture increases the helicase activity of G40P6 about 3fold, but not the ATPase activity
Subunits: monomer 1 * 68800, calculated from sequence, 1 * 69000, SDS-PAGE
Molecular weight: 69000 gel filtration
Cloning: expression in Escherichia coli
Purification: overproduced recombinant polypeptide is insoluble, aggregates can be dissolved in the presence of 3 M urea

Fouser, L.; Bird, R. Accumulation of ColE1 early replicative intermediates catalyzed by extracts of Escherichia coli dnaG mutant strains (1983), J. Bacteriol., 154, 1174-1183 .
Organisms: Escherichia coli
Protein: dnaG (P0ABS5)
Function: physiological function (a mutation in dnaG causes a block in the synthesis of both leading and lagging strands after initiation, which results in the accumulation of early replicative intermediates. The DnaG protein functions in lagging strand synthesis and may be necessary for the continuation of leading strand synthesis as well)

Thirlway, J.; Soultanas, P. In the Bacillus stearothermophilus DnaB-DnaG complex, the activities of the two proteins are modulated by distinct but overlapping networks of residues (2006), J. Bacteriol., 188, 1534-1539 .
Organisms: Geobacillus stearothermophilus
Protein: dnaG (Q9X4D0)
Substrates and products: enzyme initiates at 3'-ATC-5' and 3'-ATT-5' sites synthesizing primers that are 22 or 23 nucleotides long; ssDNA + n NTP -> ssDNA/pppN(pN)n-1 hybrid + (n-1) diphosphate
Function: physiological function (in the presence of the helicase DnaB the size distribution of primers is different, and a range of additional smaller primers are also synthesized. Mutations E15A, Y88A, and E15A Y88A in DnaB bind DnaG but are not able to modulate primer size, whereas the R195A/M196A mutant inhibits the primase activity)

Reichard, P.; Rowen, L.; Eliasson, R.; Hobbs, J.; Eckstein, F. Inhibition of primase, the dnaG protein of Escherichia coli by 2-deoxy-2-azidocytidine triphosphate (1978), J. Biol. Chem., 253, 7011-7016 .
Organisms: Escherichia coli
Protein: dnaG (P0ABS5)
Substrates and products: bacteriophage G4 ssDNA + n rNTP -> bacteriophage G4 ssDNA/pppN(pN)n-1 hybrid + (n-1) diphosphate
Inhibitors (-): 2'-deoxy-2'-azidocytidine 5'-triphosphate (pronounced inhibition, not reversed by presence of dCTP or CTP. Inhibitor is incorporated into the primer and terminates the extension of the primer strand)

Rowen, L.; Kornberg, A. Primase, the dnaG protein of Escherichia coli. An enzyme which starts DNA chains (1978), J. Biol. Chem., 253, 758-764 .
Organisms: Escherichia coli
Protein: dnaG (P0ABS5)
Substrates and products: bacteriophage G4 ssDNA + n rNTP -> bacteriophage G4 ssDNA/pppN(pN)n-1 hybrid + (n-1) diphosphate; other single-stranded and duplex DNA templates tested are inactive
Metals and ions: Mg2+ (presence of Mg2+ required, optimum concentration 2-8 mM)
Inhibitors (-): NaCl; phosphate (0.04 mM, 40% inhibition)
IC50: 50 mM for NaCl (pH 7.5, 30°C)
KM: 0.012 mM for rNTP (pH 7.5, 30°C)
Specific activity: 1.09 µmol/min/mg (pH 7.5, 30°C)
Subunits: x * 60000, SDS-PAGE
pH optimum: 7.5
pH range: 6.5-9
Temperature optimum: 30-37 °C
Temperature range: 20 °C (about 50% of maximum activity)
Storage: -180°C, stable for at least 1 year; 0°C, stable for months

Sims, J.; Capon, D.; Dressler, D. dnaG (primase)-dependent origins of DNA replication. Nucleotide sequences of the negative strand initiation sites of bacteriophages St-1, phiK, and alpha3 (1979), J. Biol. Chem., 254, 12615-12628 .
Organisms: Escherichia coli
Substrates and products: bacteriophage alpha3 ssDNA + n rNTP -> bacteriophage alpha3 ssDNA/pppN(pN)n-1 hybrid + (n-1) diphosphate; bacteriophage G4 ssDNA + n rNTP -> bacteriophage G4 ssDNA/pppN(pN)n-1 hybrid + (n-1) diphosphate; bacteriophage phiK ssDNA + n rNTP -> bacteriophage phiK ssDNA/pppN(pN)n-1 hybrid + (n-1) diphosphate; bacteriophage ST-1 ssDNA + n rNTP -> bacteriophage ST-1 ssDNA/pppN(pN)n-1 hybrid + (n-1) diphosphate; in all four phages studied, the negative strand initiation site occurs within an intercistronic region of approximately 135 bases. Extensive nucleotide conservation exists at the negative strand origin. The conserved origin DNA occurs in two regions, 42 and 45 bases long, which are separated by 13 bases of divergent sequence. The start point of negative strand synthesis lies just prior to one of these hairpins correlated with the two stretches of conserved nucleotide sequence

Benz Jr., E.; Reinberg, D.; Vicuna, R.; Hurwitz, J. Initiation of DNA replication by the dnaG protein (1980), J. Biol. Chem., 255, 1096-1106 .
Organisms: Escherichia coli
Substrates and products: bacteriophage alpha3 ssDNA + n NTP -> bacteriophage alpha3 ssDNA/pppN(pN)n-1 hybrid + (n-1) diphosphate; the DnaG protein can use ADP in place of ATP. Primer formation by DnaG protein is strictly stoichiometric in vitro, one molecule of dnaG protein is required to prime one molecule of alpha3 DNA. The site recognized by DnaG protein on alpha3 DNA in vitro is within the same region of the alpha3 chromosome as the origin of replication in vivo

Gardiennet, C.; Wiegand, T.; Bazin, A.; Cadalbert, R.; Kunert, B.; Lacabanne, D.; Gutsche, I.; Terradot, L.; Meier, B.; Böckmann, A. Solid-state NMR chemical-shift perturbations indicate domain reorientation of the DnaG primase in the primosome of Helicobacter pylori (2016), J. Biomol. NMR, 64, 189-195 .
Organisms: Helicobacter pylori, Helicobacter pylori ATCC 700392
Protein: dnaG (P56064) [Helicobacter pylori, Helicobacter pylori ATCC 700392]
Function: physiological function (DnaB helicase and the C-terminal domain of the DnaG primase interact in a six to three ratio to give a complex of 387000 Da. Binding of DnaG leads to changes in the interaction interface) [Helicobacter pylori]
Cloning: expression in Escherichia coli [Helicobacter pylori]

Ilyina, T.; Gorbalenya, A.; Koonin, E. Organization and evolution of bacterial and bacteriophage primase-helicase systems (1992), J. Mol. Evol., 34, 351-357 .
Organisms: Escherichia coli
Function: physiological function (comparison of the amino acid sequences of primases and associated helicases involved in the DNA replication of eubacteria and bacteriophages T7, T3, T4, P4, and P22. Primases and primase-helicase proteins contain, close to their N-termini, a conserved Zn-finger and encompass five other conserved motifs)

Aravind, L.; Leipe, D.D.; Koonin, E.V. Toprim - a conserved catalytic domain in type IA and II topoisomerases, DnaG-type primases, OLD family nucleases and RecR proteins (1998), Nucleic Acids Res., 26, 4205-4213 .
Organisms: Escherichia coli
Function: physiological function (bacterial DnaG-type primases, small primase-like proteins from bacteria and archaea, type IA and type II topoisomerases, bacterial and archaeal nucleases of the OLD family and bacterial DNA repair proteins of the RecR/M family contain a common topoisomerase-primase domain, designated Toprim. The domain consists of about 100 amino acids and has two conserved motifs, one of which centers at a onserved glutamate and the other one at two conserved aspartates (DxD))

Thirlway, J.; Turner, I.; Gibson, C.; Gardiner, L.; Brady, K.; Allen, S.; Roberts, C.; Soultanas, P. DnaG interacts with a linker region that joins the N- and C-domains of DnaB and induces the formation of 3-fold symmetric rings (2004), Nucleic Acids Res., 32, 2977-2986 .
Organisms: Geobacillus stearothermophilus
Protein: dnaG (Q9X4D0)
Function: physiological function (DnaG interacts with the flexible linker that connects the N- and C-terminal domains of helicase DnaB. Binding of the primase to the helicase induces predominantly a 3fold symmetric morphology to the hexameric ring. Three DnaG molecules interact with the hexameric ring helicase, with a small number of complexes with two and even one DnaG molecule bound to DnaB also detected)

Naue, N.; Beerbaum, M.; Bogutzki, A.; Schmieder, P.; Curth, U. The helicase-binding domain of Escherichia coli DnaG primase interacts with the highly conserved C-terminal region of single-stranded DNA-binding protein (2013), Nucleic Acids Res., 41, 4507-4517 .
Organisms: Escherichia coli
Protein: dnaG (P0ABS5)
Function: physiological function (the interaction of single-stranded DNA-binding protein SSB and primase is mediated by the C-terminus of SSB. An array of conserved amino acids on DnaG C-terminus forms a hydrophobic pocket surrounded by basic residues, involved in the interaction with SSB)
Variants: K447A (interaction of mutant with SSB is severely impaired); K478A (mutant shows binding affinities to SSB similar to wild-type DnaG C-terminus); K518A (interaction of mutant with SSB is severely impaired); K528A (mutant shows binding affinities to SSB similar to wild-type DnaG C-terminus); R452A (interaction of mutant with SSB is severely impaired); T450A (mutant shows a significant decrease in affinity to SSB)

Rannou, O.; Le Chatelier, E.; Larson, M.A.; Nouri, H.; Dalmais, B.; Laughton, C.; Janniere, L.; Soultanas, P. Functional interplay of DnaE polymerase, DnaG primase and DnaC helicase within a ternary complex, and primase to polymerase hand-off during lagging strand DNA replication in Bacillus subtilis (2013), Nucleic Acids Res., 41, 5303-5320 .
Organisms: Bacillus subtilis, Bacillus subtilis 168
Protein: dnaG (P05096) [Bacillus subtilis, Bacillus subtilis 168]
Function: physiological function (error-prone DNA polymerase DnaEBs interacts with the replicative helicase DnaC and primase DnaG in a ternary complex. The DnaG-DnaEBs hand-off takes place after de novo polymerization of only two ribonucleotides by DnaG, and does not require other replication proteins. The fidelity of DnaEBs is improved by DnaC and DnaG) [Bacillus subtilis]

Hou, L.; Klug, G.; Evguenieva-Hackenberg, E. The archaeal DnaG protein needs Csl4 for binding to the exosome and enhances its interaction with adenine-rich RNAs (2013), RNA Biol., 10, 415-424 .
Organisms: Saccharolobus solfataricus, Saccharolobus solfataricus DSM 1617
Protein: dnaG (P95980) [Saccharolobus solfataricus, Saccharolobus solfataricus DSM 1617]
Function: physiological function (DnaG binds to the Csl4 RNA-degrading exosome but not to the Rrp4-exosome of Saccharolobus solfataricus. DnaG is a poly(A)-binding protein enhancing the degradation of adenine-rich transcripts by the Csl4-exosome) [Saccharolobus solfataricus]

Zhou, Y.; Luo, H.; Liu, Z.; Yang, M.; Pang, X.; Sun, F.; Wang, G. Structural insight into the specific DNA template binding to DnaG primase in bacteria (2017), Sci. Rep., 7, 659 .
Organisms: Bacillus subtilis, Bacillus subtilis 168
Protein: dnaG (P05096) [Bacillus subtilis, Bacillus subtilis 168]
Variants: K232A (more than 50% decrease in DNA binding activity) [Bacillus subtilis]; N235A (loss of DNA binding activity) [Bacillus subtilis]; R148A (mutation slightly affects DNA binding activity) [Bacillus subtilis]; R202A (mutation significantly affects DNA binding activity) [Bacillus subtilis]; R204A (mutation significantly affects DNA binding activity) [Bacillus subtilis]; R224A (more than 50% decrease in DNA binding activity) [Bacillus subtilis]; W167A (mutation significantly affects DNA binding activity) [Bacillus subtilis]
Crystal structure: structure of the RNA polymerase domain of DnaG. The tethered zinc binding domain plays an important role in the interactions between primase and specific template sequence. The ssDNA template binding surface is L-shaped, a model for the template ssDNA binding to primase is proposed. Comparison with the enzyme from Geobacillus stearothermophilus [Bacillus subtilis]

Bailey, S.; Eliason, W.; Steitz, T. Structure of hexameric DnaB helicase and its complex with a domain of DnaG primase (2007), Science, 318, 459-463 .
Organisms: Geobacillus stearothermophilus
Protein: dnaG (Q9X4D0)
Crystal structure: structures of hexameric helicase DnaB and its complex with the helicase binding domain of DnaG. Within the hexamer the two domains of DnaB pack with different symmetries to form a distinct two-layered ring structure. Each of three bound DnaG helicase binding domains stabilizes the DnaB hexamer in a conformation that may increase its processivity. Three positive, conserved electrostatic patches on the N-terminal domain of DnaB may also serve as a binding site for DNA and guide the DNA to a DnaG active site

Rymer, R.; Solorio, F.; Tehranchi, A.; Chu, C.; Corn, J.; Keck, J.; Wang, J.; Berger, J. Binding mechanism of metal-NTP substrates and stringent-response alarmones to bacterial DnaG-type primases (2012), Structure, 20, 1478-1489 .
Organisms: Escherichia coli, Staphylococcus aureus
Protein: dnaG (P0ABS5) [Escherichia coli]; dnaG (O05338) [Staphylococcus aureus]
Inhibitors (-): ppGpp (inhibitory, impedes primase activity by blocking entry of an incoming NTP, and interfering with the binding of either an initiating 5'-NTP, or the extensible 3'-end of an RNA-DNA heteroduplex) [Escherichia coli, Staphylococcus aureus]; pppGpp (inhibitory, impedes primase activity by blocking entry of an incoming NTP, and interfering with the binding of either an initiating 5'-NTP, or the extensible 3'-end of an RNA-DNA heteroduplex) [Escherichia coli, Staphylococcus aureus]
Crystal structure: structures of the DnaG catalytic core bound to metal ion cofactors and either individual nucleoside triphosphates or the nucleotidyl alarmones, pppGpp and ppGpp [Staphylococcus aureus]

Lilien, C. Escherichia coli dnaG gene product is required for a normal rate of phage T4 DNA synthesis (1982), Virology, 123, 443-447 .
Organisms: Escherichia coli
Function: physiological function (a temperature-sensitive DnaG mutant does not permit normal bacteriophage T4 growth and a normal rate of DNA synthesis. The phage gene 61 RNA primase and the host DnaG primase act independently of each other)

Chilingaryan, Z.; Headey, S.J.; Lo, A.T.Y.; Xu, Z.Q.; Otting, G.; Dixon, N.E.; Scanlon, M.J.; Oakley, A.J. Fragment-based discovery of inhibitors of the bacterial DnaG-SSB interaction (2018), Antibiotics, 7, 14 .
Organisms: Escherichia coli
Protein: dnaG (P0ABS5)
Natural substrates and products: ssDNA + n NTP -> ssDNA/pppN(pN)n-1 hybrid + (n-1) diphosphate
Inhibitors (-): STD-NMR is used to demonstrate binding of one hit to other SSB-Ct binding partners, confirming the possibility of simultaneous inhibition of multiple protein/SSB interactions. The fragment molecules represent promising scaffolds on which to build to discover antibacterial compounds, molecular docking, overview. Structures of hits with binding affinities for further optimization
Function: the C-terminal hexapeptide motif of SSB (DDDIPF, SSB-Ct) is highly conserved and is known to engage in essential interactions with many proteins in nucleic acid metabolism, including primase. The SSB-Ct binding site in DnaGC has been identified by NMR. The binding pocket is formed by basic residues K447, R452, and K518, as well as T450, M451, I455, and L519. The conserved R452 residue forms a salt bridge with the carboxylic acid of the C-terminal Phe residue of the SSB-Ct, whereas the other positively charged residues around the binding pocket interact with the negatively charged residues of SSB-Ct; physiological function (DnaG is a DNA-dependent RNA polymerase. In bacteria, the DnaG primase is responsible for synthesis of short RNA primers used to initiate chain extension by replicative DNA polymerase(s) during chromosomal replication. Among the proteins with which Escherichia coli DnaG interacts is the single-stranded DNA-binding protein, SSB. SSB protects single-stranded DNA during DNA replication)
Variants: K447A (site-directed mutagenesis, the DnaGC point mutant shows dramatically attenuated SSB-Ct binding); K518A (site-directed mutagenesis, the DnaGC point mutant shows dramatically attenuated SSB-Ct binding); R452A (site-directed mutagenesis, the DnaGC point mutant shows dramatically attenuated SSB-Ct binding); T450A (site-directed mutagenesis, the DnaGC point mutant shows dramatically attenuated SSB-Ct binding)
Subunits: an N-terminal zinc-binding domain (ZBD) responsible for DNA template recognition, a central catalytic domain (RNA polymerase domain, RPD), and a C-terminal helicase-binding domain (HBD or DnaGC), which is responsible for interaction with DnaB helicase and single-stranded DNA-binding protein (SSB)
pH optimum: 7.4 (assay at)
Cloning: recombinant expression of central and C-terminal domains of Escherichia coli DnaG primase (residues 111-581), here called DnaG-RCD, and of amino acid residues 115-581
Names used: DnaG; DnaG primase

Ilic, S.; Cohen, S.; Singh, M.; Tam, B.; Dayan, A.; Akabayov, B. DnaG primase-A target for the development of novel antibacterial agents (2018), Antibiotics, 7, 72 .
Organisms: Bacillus subtilis, Bacillus subtilis 168, Escherichia coli, Mycobacterium tuberculosis, Mycobacterium tuberculosis ATCC 25618, Mycobacterium tuberculosis H37Rv
Protein: dnaG (P05096) [Bacillus subtilis, Bacillus subtilis 168]; dnaG (P0ABS5) [Escherichia coli]; dnaG (P9WNW1) [Mycobacterium tuberculosis, Mycobacterium tuberculosis ATCC 25618, Mycobacterium tuberculosis H37Rv]
Natural substrates and products: ssDNA + n NTP -> ssDNA/pppN(pN)n-1 hybrid + (n-1) diphosphate [Escherichia coli, Bacillus subtilis, Mycobacterium tuberculosis, Bacillus subtilis 168, Mycobacterium tuberculosis H37Rv, Mycobacterium tuberculosis ATCC 25618]
Substrates and products: Escherichia coli DnaG may utilize 2',3'-dideoxynucleoside 5'-triphosphates (ddNTPs) as substrates [Escherichia coli]
Inhibitors (-): (2E)-3-(6-chloro-2H-chromen-3-yl)acrylic acid [Bacillus subtilis, Escherichia coli, Mycobacterium tuberculosis]; 2-((1H-indol-3-yl)thio)acetic acid [Bacillus subtilis, Escherichia coli, Mycobacterium tuberculosis]; 2-fluoro-AraATP [Bacillus subtilis, Escherichia coli, Mycobacterium tuberculosis]; 3-[2-(ethoxycarbonyl)-5-nitro-1H-indol-3-yl]propanoic acid [Bacillus subtilis, Escherichia coli, Mycobacterium tuberculosis]; 4-fluorophenyl tetrazole [Bacillus subtilis, Escherichia coli, Mycobacterium tuberculosis]; 7-nitro-1H-indole-2-carboxylic acid [Bacillus subtilis, Escherichia coli, Mycobacterium tuberculosis]; BAY 57-1293 [Bacillus subtilis, Escherichia coli, Mycobacterium tuberculosis]; benzo[d]imidazo[2,1-b]imidazole (lead structure for inhibitor search) [Bacillus subtilis, Escherichia coli, Mycobacterium tuberculosis]; benzo[d]pyrimido[5,4-b]furan (lead structure for inhibitor search) [Bacillus subtilis, Escherichia coli, Mycobacterium tuberculosis]; cytosporone D [Bacillus subtilis, Escherichia coli, Mycobacterium tuberculosis]; doxorubicin (contains aromatic structure with polar functional groups and is a potent (low-mM) DNA and nucleotide triphosphate competitive inhibitor, interacts with more than one site on Mycobacterium tuberculosis DnaG in order to block DNA and/or NTP binding) [Mycobacterium tuberculosis]; geralcin C [Bacillus subtilis, Escherichia coli, Mycobacterium tuberculosis]; inhibitor screening [Bacillus subtilis, Mycobacterium tuberculosis]; inhibitor screening, three-dimensional pharmacophore development suggests inhibitors that contain two hydrophobes, two hydrogen bond acceptors, and a donor group [Escherichia coli]; pyrido[3',2'4,5]thieno[3,2-d]pyrimidine (lead structure for inhibitor search) [Bacillus subtilis, Escherichia coli, Mycobacterium tuberculosis]; sphingosine [Bacillus subtilis, Escherichia coli, Mycobacterium tuberculosis]; suramin (contains aromatic structure with polar functional groups and is a potent (low-mM) DNA and nucleotide triphosphate competitive inhibitor, interacts with more than one site on Mycobacterium tuberculosis DnaG in order to block DNA and/or NTP binding) [Mycobacterium tuberculosis]; vidarabine [Bacillus subtilis, Escherichia coli, Mycobacterium tuberculosis]
Function: evolution (sequence and structural homology of DnaG-like primases, overview) [Escherichia coli, Bacillus subtilis, Mycobacterium tuberculosis]; malfunction (inhibition of primase activity is expected to selectively halt bacterial DNA replication. Halting DNA replication probably has a bacteriocidal effect) [Escherichia coli, Bacillus subtilis, Mycobacterium tuberculosis]; structure function relationship of DnaG primase, overview [Escherichia coli, Bacillus subtilis, Mycobacterium tuberculosis]; physiological function (the bacterial primase is an essential component in the replisome, molecular mechanisms at the DNA replication apparatus, overview) [Escherichia coli, Bacillus subtilis, Mycobacterium tuberculosis]
Application: drug development (the bacterial primase is a target for antibiotic drugs, inhibitors of DNA primase provide antibiotic agents. Bacterial replisome as a multiple-drug target) [Escherichia coli, Bacillus subtilis, Mycobacterium tuberculosis]
Names used: DnaG primase-A [Escherichia coli, Bacillus subtilis, Mycobacterium tuberculosis]

Li, J.; Sun, J.; Gao, X.; Wu, Z.; Shang, G. Coupling ssDNA recombineering with CRISPR-Cas9 for Escherichia coli DnaG mutations (2019), Appl. Microbiol. Biotechnol., 103, 3559-3570 .
Organisms: Escherichia coli
Protein: dnaG (P0ABS5)
Natural substrates and products: ssDNA + n NTP -> ssDNA/pppN(pN)n-1 hybrid + (n-1) diphosphate
Substrates and products: enzyme recombineering efficiency assay via gene deletion
Variants: K580A (site-directed mutagenesis, the mutant shows 1.6fold recombineering efficiency compared to wild-type); ssDNA recombineering and CRISPR-Cas9 are combined for the generation of DnaG variants. The tightly regulated Red operon expression cassette and tightly regulated Cas9 expression cassette are integrated into one chloroamphenicol resistance, p15A replicon-based vector. A self-curing, kanamycin resistance, p15A replicon-based plasmid is applied for the plasmid elimination after genome editing. The genome editing efficiency is as high as 100%. The recombineering efficiency of the strains harboring the DnaG variants is assayed via the kanamycin resistance gene repair as well as the chromosomal gene deletion experiments. Genotype analysis. THe Q576A/K580A double variant cannot be generated, Q576A/K580A is lethal to Escherichia coli; Q576A (site-directed mutagenesis, the mutant shows 2.8fold recombineering efficiency compared to wild-type); Q576T/K580A (site-directed mutagenesis, the mutant shows 3.6-7.0fold recombineering efficiency compared to wild-type); Q576V/K580A (site-directed mutagenesis, the mutant shows 5.4-7.5fold recombineering efficiency compared to wild-type)
Names used: DnaG; DnaG primase

Sharma, D.P.; Vijayan, R.; Rehman, S.A.A.; Gourinath, S. Structural insights into the interaction of helicase and primase in Mycobacterium tuberculosis (2018), Biochem. J., 475, 3493-3509 .
Organisms: Mycobacterium tuberculosis, Mycobacterium tuberculosis ATCC 25618, Mycobacterium tuberculosis H37Rv
Protein: dnaG (P9WNW1) [Mycobacterium tuberculosis, Mycobacterium tuberculosis ATCC 25618, Mycobacterium tuberculosis H37Rv]
Natural substrates and products: ssDNA + n NTP -> ssDNA/pppN(pN)n-1 hybrid + (n-1) diphosphate [Mycobacterium tuberculosis, Mycobacterium tuberculosis H37Rv, Mycobacterium tuberculosis ATCC 25618]
Metals and ions: Mg2+ (required) [Mycobacterium tuberculosis]
Function: evolution (functional conservation despite the low sequence homology of the DnaB-binding domains of DnaGs of eubacteria. MtDnaB-NTD showed micromolar affinity with DnaG-CTDs from Escherichia coli and Helicobacter pylori and unstable binding with DnaG-CTD from Vibrio cholerae. The interacting domains of both DnaG and DnaB demonstrate the species-specific evolution of the replication initiation system) [Mycobacterium tuberculosis]; structure modeling using the MtDnaG-CTD and MtDnaB-NTD crystal structures for analysis of crucial helicase-primase interaction in Mycobacterium tuberculosis. Two nonconserved hydrophobic residues (Ile605 and Phe615) of MtDnaG are identified as potential key residues interacting with MtDnaB. The loop, connecting the two helices of the HHR, is concluded to be largely responsible for the stability of the DnaB-DnaG complex. Molecular dynamic simulations were performed on the models of the MtDnaB-NTD complex with DnaG-CTD, DnaG-CTD I605A, and DnaG-CTD F615A. Structure comparisons of the enzyme from Mycobacterium tuberculosis with enzymes from other species. Residue Ile605 in the HHR is crucial for helicase-primase interaction. The dimer-dimer interface of MtDnaB-NTD is considered as a DnaG-binding site. Mycobacterium DnaB-NTD interacts with DnaG-CTD of other organisms with low binding affinity [Mycobacterium tuberculosis]; physiological function (the helicase-primase interaction is an essential event in DNA replication and is mediated by the highly variable C-terminal domain (CTD) of primase (DnaG) and N-terminal domain (NTD) of helicase (DnaB)) [Mycobacterium tuberculosis]
Variants: F615A (site-directed mutagenesis, mutant MtDnaG-CTD F615A) [Mycobacterium tuberculosis]; I605A (site-directed mutagenesis, mutant MtDnaG-CTD I605A, binding study shows a significant decrease in the binding affinity of MtDnaB-NTD with the Ile605Ala mutant of MtDnaG-CTD compared with native MtDnaG-CTD) [Mycobacterium tuberculosis]
Subunits: MtDnaG-CTD interacts at the dimer-dimer interface of MtDnaB-NTD using mostly hydrophobic residues of the helical hairpin regions (HHRs). The dimer-dimer interface of MtDnaB-NTD is considered as a DnaG-binding site [Mycobacterium tuberculosis]
Molecular weight: 35000 Da (the C-terminal domain MtDnaG-CTD is a dimer in solution, gel filtration) [Mycobacterium tuberculosis]
pH optimum: 7.5 (assay at) [Mycobacterium tuberculosis]
Temperature optimum: 37 °C (assay at) [Mycobacterium tuberculosis]
Crystal structure: purified recombinant C-terminal domain of DnaG, mixing of 0.002 ml of 6 mg/ml native MtDnaG-CTD and 5 mg/ml selenomethionine-labeled MtDnaG-CTD with 0.002 ml of reservoir solution containing 20% w/v PEG 3350, 0.2 M magnesium acetate tetrahydrate, and equilibration against 0.5 ml of reservoir solution, for the SeMet-labeled protein a reeservoir solution of reservoir solution of 18% w/v PEG 3350, 0.15 M magnesium acetate, and MOPS, pH 7.6, is used, 4°C, 1-2 weeks, X-ray diffraction structure determination and analysis at 1.57-1.58 A resolution, modeling [Mycobacterium tuberculosis]
Cloning: gene dnaG, recombinant expression of His-tagged wild-type and mutant enzymes, and of unlabeled and selenomethionine-labeled MtDnaG-CTDs in Escherichia coli strain BL21(DE3) [Mycobacterium tuberculosis]
Purification: recombinant His-tagged -type and mutant enzymes from Escherichia coli strain BL21(DE3) by nickel affinity chromatography, ultrafiltration, and gel filtration [Mycobacterium tuberculosis]
Names used: DnaG [Mycobacterium tuberculosis]